Ketazolam Predicted Metabolism Pathway new (PW176077)

Organism: Homo sapiens
Category: Metabolic

Description:
Metabolites of Ketazolam are predicted with biotransformer.

Proteins:
Cytochrome P450 3A4 (CYP3A4, P08684)

Compounds and other labels in the diagram:
Ketazolam; Liver

References:
PMID 35536252